Pirenzepine
organism not stated, Comparative Toxicogenomics Database, MeSH D010890

Interactions in context:
- Pirenzepine binds to and results in decreased activity of CHRM1 protein (PMID 10353596, 11024498, 11689195)
